Organism: Mus musculus

Components:
- the complex BRCA1-BARD1 complex (CPX-4701)
- the complex MRN double-strand break repair complex (CPX-4703)
- Rbbp8 (DNA endonuclease RBBP8, UniProt Q80YR6)

All protein subunits: Bard1, Brca1, Mre11a, Nbn, Rad50, Rbbp8
EC: 3.1, 3.6
Evidence: biological system reconstruction evidence based on inference from background scientific knowledge used in manual assertion (ECO:0005547)
References: PMID 16101277, PMID 25400280, PMID 22369660, PMID 29709199, PMID 30657944, PMID 16391231, PMID 18171670, PMID 27652321

Complex: BRCA1-C complex
Complex Portal accession: CPX-4722
Also called: BRCA1 - CtIP complex; BRCA1 - CtBP-interacting protein complex; BRCA1 - RBBP8 endonuclease complex

Endo- and Exonuclease complex that plays a central role in double-stranded break repair (DSB), DNA recombination, maintenance of telomere integrity and meiosis. It possesses single-strand endonuclease activity and double-strand-specific 3-prime-5-prime exonuclease activity, which are provided by MRN. The complex formation of BRCA1-CtIP-MRN is important for facilitating DSB resection to generate single-stranded DNA that is needed for homologous recombination-mediated DSB repair, a process that also involves Exo1 (Q9QZ11) and Dna2 (Q6ZQJ5). It is required for tolerance to etoposide during DNA replication, for DNA topoisomerase 2-DNA adduct removal, and for subsequent processing of DNA ends to generate a 3-prime ssDNA. It is critical for G2-M checkpoint control in response to ionising radiation, to ensure that entry into mitosis is transiently inhibited to avoid aberrant chromosome segregation. BRCA1-C complex is also important for restart of stalled replication forks.

Properties: CDK phosphorylation of CtIP at T843 is required for DSB resection and homologous recombination in the S and G2 phase. S662/S742 phosphorylated by Atm (Q62388) is required for CtIP recruitment to DNA damage sites and DSB end resection.

Gene Ontology: mitotic G2/M transition checkpoint (GO:0044818); BRCA1-C complex (GO:0070533); homologous recombination (GO:0035825); ATPase activity (GO:0016887); 3'-5'-exodeoxyribonuclease activity (GO:0008296); single-stranded DNA endodeoxyribonuclease activity (GO:0000014); DNA strand resection involved in replication fork processing (GO:0110025); nucleus (GO:0005634)